SNRNP35: innate immunity interactions
Curated in InnateDB. Organism: Homo sapiens.

- ZRSR2 interacts with SNRNP35 (physical association). anti tag coimmunoprecipitation, epithelial cell, embryonic kidney cell line, PMID 26186194